PARP inhibitors in cancer therapy
Participation of the ATR/CHK1 pathway in replicative stress targeted therapy of high-grade ovarian cancer. Patrycja Gralewska, et al. J Hematol Oncol. 2020;13:39. PMC7175546, F3

The role of PARP inhibitors in cancer therapy. PARP inhibitors are effective in HR-deficient cancer cells by the mechanism of synthetic lethality (left panel) and by PARP trapping (right panel). Other mechanisms of PARPi action are described in the text

Candidate Homo sapiens genes, from OCR of the figure and alias matching: CHEK1, ATR, PARP1, PARP2, PARP3, TIPARP, PARP6, PARP8, PARP10, PARP15, PARP4, TNKS, PARP14, PARP16, PARP11, PARP12, TNKS2, PARP9, MAP6
